# Ikaros complex
Organism: Mus musculus
Source: CORUM 5.0

Subunits:
1. Chd4
2. Hdac1
3. Hdac2
4. Ikzf1
5. Ikzf2
6. Ikzf3
7. Rbbp4
8. Smarca4
9. Smarcc1
10. Smarcd1
11. Smarcd2
12. Smarcd3